Reaction: 2,4,6-trioxoheptanoate (MNXM1372606) + H(+) (MNXM1) = 2,3,5-trihydroxytoluene (MNXM3437) + O2 (MNXM735438)
Mass and charge balanced.

The same reaction in each source database:
- ModelSEED: O2 + 2,3,5-Trihydroxytoluene = H+ + 2,4,6-trioxoheptanoate

Names: R305-RXN.c

Source identifiers: ModelSEED rxn20706
MetaNetX MNXR196532
